Caption: Schematic diagram representing the analysis of simulated metabolic flux of (i) the cells were grown at a low temperature (22 °C) and high temperature (40 °C), in comparison to that of the control, and (ii) the in silico overexpression of isocitrate dehydrogenase (iCDHy) and GlsF, in comparison to that of the control. The control is the simulated flux of the wild-type strain under optimal growth temperature at 35 °C. The central metabolic pathways, including those at the interconnection of carbon and nitrogen metabolism, were identified. The bar graphs illustrate the relative % of the affected reactions over the total reactions (100%) of each condition/mutant in the designated pathway. Note: Eight boxes in a row located over the reaction arrow represent the up and downregulated flux level compared between the treated and the control. The legends to up and downregulated flux (i) under the designated growth temperatures and (ii) of the in silico mutants are shown in the lower-left corner of the figure.
Paper: Spirulina-in Silico-Mutations and Their Comparative Analyses in the Metabolomics Scale by Using Proteome-Based Flux Balance Analysis. Supatcha Lertampaiporn, et al. Cells. 2020 Sep;9(9):2097. PMC7563286, Figure 3
Pathway figure: Spirulina-in Silico-Mutations and Their Comparative Analyses in the Metabolomics Scale by Using Proteome-Based Flux Balance Analysis
